Schematic diagram of potential regulation by CD44v10 on BCa cell proliferation
CD44 activation state regulated by the CD44v10 isoform determines breast cancer proliferation. Qian Guo, et al. Oncol Rep. 2021 Apr;45(4):7. PMC7876991, Figure 6

A schematic diagram of potential regulation by CD44v10 on BCa cell proliferation. A CD44 activation model shows a phenotypic distinction between two subpopulations: BCa cells with inactive CD44 status (HA−/low) had higher proliferation and the subsets with active CD44 (HAhigh) grew slowly. The HA−/low cell preferentially expressed CD44v10 isoform (red dashed membrane). CD44v10 isoform probably facilitates BCa cell proliferation via regulating the p-ERK1/2-to-p-p38 ratio and AKT/mTOR signaling pathway. p-, phosphorylated; HA, hyaluronan; fl, Fluorescein-labeled; CD44v, CD44 variant; BCa, breast cancer.

Candidate Homo sapiens genes, from OCR of the figure and alias matching: MAPK14, MAPK11, MAPK13, MAPK12, MAPK3, MAPK1, AKT2, AKT3, AKT1, MTOR
